fadD28 (Long-chain-fatty-acid--AMP ligase FadD28, P9WQ59), Mycobacterium tuberculosis H37Rv

Lipid metabolism enzyme curated in SwissLipids (SLP:000000975). Curated reactions: 2.

1. H+ + dodecanoate + ATP => dodecanoyl-AMP + diphosphate (RHEA:43713)
2. hexadecanoate + ATP + H+ => diphosphate + hexadecanoyl-AMP (RHEA:43709)